Chlorpyrifos
Plutella xylostella, Comparative Toxicogenomics Database, MeSH D004390

Interactions in context:
- ACE1 gene polymorphism affects the susceptibility to Chlorpyrifos (PMID 28137318)
- [ACE1 gene polymorphism affects the susceptibility to Chlorpyrifos] which affects the expression of HSP69 protein (PMID 28137318)

Effects on cell and tissue processes:
- [Chlorpyrifos results in increased positive regulation of hydrolase activity] which results in increased carboxylic ester hydrolase activity, in Tissues (PMID 27717121)
- Chlorpyrifos results in increased positive regulation of hydrolase activity, in Tissues (PMID 27717121)
- [ACE1 gene polymorphism affects the susceptibility to Chlorpyrifos] which affects response to heat, in Body Regions (PMID 28137318)
